Arginine and Proline Metabolism in Pseudomonas putida KT2440
Subsystem of iJN1463, a genome-scale metabolic model of Pseudomonas putida KT2440. It holds 28 reactions and 30 genes.

1. Arginine decarboxylase (ARGDCpp), EC 4.1.1.19
   L-Arginine + H+ -> Agmatine + CO2  (periplasm)
   Genes: speA

2. N-acetylornithine deacetylase (NACODA)
   N-Acetyl-L-glutamate 5-semialdehyde + H2O -> Acetate + L-Glutamate 5-semialdehyde  (cytosol)
   Genes: argE

3. L-glutamate 5-semialdehyde dehydratase (spontaneous) (G5SADs)
   L-Glutamate 5-semialdehyde -> 1-Pyrroline-5-carboxylate + H2O + H+  (cytosol)
   Genes: PP_s0001

4. 1-pyrroline-5-carboxylate dehydrogenase (P5CD), EC 1.5.1.12, 1.2.1.88
   1-Pyrroline-5-carboxylate + 2 H2O + NAD+ -> L-Glutamate + H+ + NADH  (cytosol)
   Genes: putA

5. Pyrroline-5-carboxylate reductase (P5CR), EC 1.5.1.2
   1-Pyrroline-5-carboxylate + 2 H+ + NADPH -> NADP+ + L-Proline  (cytosol)
   Genes: proI or proC

6. Proline dehydrogenase (PROD2), EC 1.5.-.-, 1.5.99.8
   FAD + L-Proline -> 1-Pyrroline-5-carboxylate + FADH2 + H+  (cytosol)
   Genes: putA

7. Arginine deiminase (ARGDr), EC 3.5.3.6
   L-Arginine + H2O -> L-Citrulline + Ammonium  (cytosol)
   Genes: arcA

8. Argininosuccinate synthase (ARGSS), EC 6.3.4.5
   L-Aspartate + ATP + L-Citrulline -> AMP + N(omega)-(L-Arginino)succinate + H+ + Diphosphate  (cytosol)
   Genes: argG

9. Argininosuccinate lyase (ARGSL), EC 4.3.2.1
   N(omega)-(L-Arginino)succinate <-> L-Arginine + Fumarate  (cytosol)
   Genes: argH

10. Arginine decarboxylase (ARGDC), EC 4.1.1.19
   L-Arginine + H+ -> Agmatine + CO2  (cytosol)
   Genes: speA

11. Agmatine deaminase (AGMDA), EC 3.5.3.12
   Agmatine + H2O -> N-Carbamoylputrescine + H+ + Ammonium  (cytosol)
   Genes: aguA

12. L Arginine pyruvate transaminase (ARUH), EC 2.6.1.84
   L-Arginine + Pyruvate <-> 2-Oxoarginine + L-Alanine  (cytosol)
   Genes: aruH

13. Oxoarginine decarboxylase (OARGDC), EC 4.1.1.75
   2-Oxoarginine + H+ -> CO2 + 4-Guanidinobutanal  (cytosol)
   Genes: PP_1394 or aruI

14. 4 Guanidinobutanoate (GDBTALDH), EC 1.2.1.54
   4-Guanidinobutanal + H2O + NAD+ -> 4 Guanidinobutanoate + 2 H+ + NADH  (cytosol)
   Genes: kauB

15. 4-Guanidinobutanoate amidinohydrolase (GUDBUTNAH), EC 3.5.3.7
   4 Guanidinobutanoate + H2O -> 4-Aminobutanoate + Urea  (cytosol)
   Genes: PP_4523

16. Arginine deiminase (ARGDI), EC 3.5.3.6
   L-Arginine + H2O + H+ -> L-Citrulline + Ammonium  (cytosol)
   Genes: arcA

17. Ornithine carbamoyltransferase  catabolic (OCBT2i)
   L-Citrulline + H+ + Phosphate -> Carbamoyl phosphate + Ornithine  (cytosol)
   Genes: arcB

18. Ornithine carbamoyltransferase (OCBT), EC 2.1.3.3
   Carbamoyl phosphate + Ornithine -> L-Citrulline + H+ + Phosphate  (cytosol)
   Genes: argF and arcB

19. Ornithine cyclodeaminase (ORNCD), EC 4.3.1.12
   Ornithine -> Ammonium + L-Proline  (cytosol)
   Genes: PP_3190 or PP_3533 or ocd

20. Ornithine Decarboxylase (ORNDC), EC 4.1.1.17
   H+ + Ornithine -> CO2 + Putrescine  (cytosol)
   Genes: speC

21. Carboxyspermidine dehydrogenase (CSPMDDH), EC 1.5.1.43
   L-Aspartate 4-semialdehyde + H+ + NADPH + Putrescine -> Carboxyspermidine + H2O + NADP+  (cytosol)
   Genes: PP_2928

22. Carboxynorspermidine decarboxylase (CSPMDDC), EC 4.1.1.96
   Carboxyspermidine + H+ -> CO2 + Spermidine  (cytosol)
   Genes: nspC

23. Arginine racemase (ARGR)
   L-Arginine <-> D-Arginine  (cytosol)
   Genes: alr

24. Arginine succinyltransferase (AST), EC 2.3.1.109
   L-Arginine + Succinyl-CoA -> CoA + H+ + N2-Succinyl-L-arginine  (cytosol)
   Genes: astA-I and astA-II

25. Succinylarginine dihydrolase (SADH), EC 3.5.3.23
   2 H2O + 2 H+ + N2-Succinyl-L-arginine -> CO2 + 2 Ammonium + N2-Succinyl-L-ornithine  (cytosol)
   Genes: astB

26. Succinylornithine transaminase (SOTA), EC 2.6.1.81
   2-Oxoglutarate + N2-Succinyl-L-ornithine -> L-Glutamate + N2-Succinyl-L-glutamate 5-semialdehyde  (cytosol)
   Genes: astC

27. Succinylglutamic semialdehyde dehydrogenase (SGSAD), EC 1.2.1.71
   H2O + NAD+ + N2-Succinyl-L-glutamate 5-semialdehyde -> 2 H+ + NADH + N2-Succinyl-L-glutamate  (cytosol)
   Genes: astD

28. Succinylglutamate desuccinylase (SGDS), EC 3.5.1.96
   H2O + N2-Succinyl-L-glutamate -> L-Glutamate + Succinate  (cytosol)
   Genes: astE